# FZD3
Type: protein
Organism: Homo sapiens
Identifier: Q9NPG1
Protein name: Frizzled-3

Curated causal relations that act on it:
1. WNT1 (Proto-oncogene Wnt-1) up-regulates the activity of FZD3 by binding.
  Evidence (PMID 15578921; Homo sapiens): Wnt proteins bind to the frizzled receptors and lrp5/6 co-receptors, and through stabilizing the critical mediator betBeta-catenin, initiate a complex signaling cascade that plays an important role in regulating cell proliferation and differentiation.
2. WNT10A (Protein Wnt-10a) up-regulates FZD3 by binding.
  Evidence (PMID 15578921; Homo sapiens): Wnt proteins bind to the frizzled receptors and lrp5/6 co-receptors, and through stabilizing the critical mediator betBeta-catenin, initiate a complex signaling cascade that plays an important role in regulating cell proliferation and differentiation.
3. WNT10B (Protein Wnt-10b) up-regulates FZD3 by binding.
  Evidence (PMID 15578921; Homo sapiens): Wnt proteins bind to the frizzled receptors and lrp5/6 co-receptors, and through stabilizing the critical mediator betBeta-catenin, initiate a complex signaling cascade that plays an important role in regulating cell proliferation and differentiation.
4. WNT11 (Protein Wnt-11) up-regulates the activity of FZD3 by binding.
  Evidence (PMID 15578921; Homo sapiens): Wnt proteins bind to the frizzled receptors and lrp5/6 co-receptors, and through stabilizing the critical mediator betBeta-catenin, initiate a complex signaling cascade that plays an important role in regulating cell proliferation and differentiation.
  Evidence (PMID 16273260; Homo sapiens, lung cancer cell, melanoma cell): Human wnt5a, wnt5b and wnt11 are non-canonical wnt ligands transducing pcp signals through fzd3 or fzd6 receptors.
5. WNT16 (Protein Wnt-16) up-regulates FZD3 by binding.
  Evidence (PMID 15578921; Homo sapiens): Wnt proteins bind to the frizzled receptors and lrp5/6 co-receptors, and through stabilizing the critical mediator betBeta-catenin, initiate a complex signaling cascade that plays an important role in regulating cell proliferation and differentiation.
6. WNT2B (Protein Wnt-2b) up-regulates FZD3 by binding.
  Evidence (PMID 15578921; Homo sapiens): Wnt proteins bind to the frizzled receptors and lrp5/6 co-receptors, and through stabilizing the critical mediator betBeta-catenin, initiate a complex signaling cascade that plays an important role in regulating cell proliferation and differentiation.
7. WNT3 (Proto-oncogene Wnt-3) up-regulates FZD3 by binding.
  Evidence (PMID 15578921; Homo sapiens): Wnt proteins bind to the frizzled receptors and lrp5/6 co-receptors, and through stabilizing the critical mediator betBeta-catenin, initiate a complex signaling cascade that plays an important role in regulating cell proliferation and differentiation.
8. WNT3A (Protein Wnt-3a) up-regulates the activity of FZD3 by binding.
  Evidence (PMID 10601008; Homo sapiens, myoblast): Here we focus on the role of Wnts, their putative receptors Frizzled and the soluble antagonist Frzb1 in regulating mammalian myogenesis. Although it is becoming evident that the signaling downstream of Frizzled receptors is much more complex than anticipated, it is conceivable that it may lead to transcriptional activation of Myf5 and MyoD and to initiation of myogenesis.
  Evidence (PMID 21078818; Homo sapiens, HEK-293 cell): We demonstrate here that prototype canonical Wnt3a and noncanonical Wnt5a ligands specifically trigger completely unrelated endogenous coreceptors-LRP5/6 and Ror1/2, respectively-through a common mechanism that involves their Wnt-dependent coupling to the Frizzled (Fzd) coreceptor and recruitment of shared components, including dishevelled (Dvl), axin, and glycogen synthase kinase 3 (GSK3)
9. WNT5A (Protein Wnt-5a) up-regulates the activity of FZD3 by binding.
  Evidence (PMID 16273260; Homo sapiens, lung cancer cell, melanoma cell): Human wnt5a, wnt5b and wnt11 are non-canonical wnt ligands transducing pcp signals through fzd3 or fzd6 receptors.
  Evidence (PMID 21903638; Homo sapiens, endothelium): It has been shown that wnt5a activates the calcium signaling pathway in the presence of receptor fz2, 3, 4, 6 and receptor fz 5.
  Evidence (PMID 15578921; Homo sapiens): Wnt proteins bind to the frizzled receptors and lrp5/6 co-receptors, and through stabilizing the critical mediator betBeta-catenin, initiate a complex signaling cascade that plays an important role in regulating cell proliferation and differentiation.
10. WNT5B (Protein Wnt-5b) up-regulates FZD3 by binding.
  Evidence (PMID 15578921; Homo sapiens): Wnt proteins bind to the frizzled receptors and lrp5/6 co-receptors, and through stabilizing the critical mediator betBeta-catenin, initiate a complex signaling cascade that plays an important role in regulating cell proliferation and differentiation.
  Evidence (PMID 16273260; Homo sapiens, lung cancer cell, melanoma cell): Human wnt5a, wnt5b and wnt11 are non-canonical wnt ligands transducing pcp signals through fzd3 or fzd6 receptors.
11. WNT6 (Protein Wnt-6) up-regulates FZD3 by binding.
  Evidence (PMID 15578921; Homo sapiens): Wnt proteins bind to the frizzled receptors and lrp5/6 co-receptors, and through stabilizing the critical mediator betBeta-catenin, initiate a complex signaling cascade that plays an important role in regulating cell proliferation and differentiation.
12. WNT7A (Protein Wnt-7a) up-regulates the activity of FZD3 by binding.
  Evidence (PMID 15578921; Homo sapiens): Wnt proteins bind to the frizzled receptors and lrp5/6 co-receptors, and through stabilizing the critical mediator betBeta-catenin, initiate a complex signaling cascade that plays an important role in regulating cell proliferation and differentiation.
13. WNT7B (Protein Wnt-7b) up-regulates FZD3 by binding.
  Evidence (PMID 15578921; Homo sapiens): Wnt proteins bind to the frizzled receptors and lrp5/6 co-receptors, and through stabilizing the critical mediator betBeta-catenin, initiate a complex signaling cascade that plays an important role in regulating cell proliferation and differentiation.
14. WNT8A (Protein Wnt-8a) up-regulates FZD3 by binding.
  Evidence (PMID 15578921; Homo sapiens): Wnt proteins bind to the frizzled receptors and lrp5/6 co-receptors, and through stabilizing the critical mediator betBeta-catenin, initiate a complex signaling cascade that plays an important role in regulating cell proliferation and differentiation.
15. WNT8B (Protein Wnt-8b) up-regulates FZD3 by binding.
  Evidence (PMID 15578921; Homo sapiens): Wnt proteins bind to the frizzled receptors and lrp5/6 co-receptors, and through stabilizing the critical mediator betBeta-catenin, initiate a complex signaling cascade that plays an important role in regulating cell proliferation and differentiation.
16. WNT9A (Protein Wnt-9a) up-regulates FZD3 by binding.
  Evidence (PMID 15578921; Homo sapiens): Wnt proteins bind to the frizzled receptors and lrp5/6 co-receptors, and through stabilizing the critical mediator betBeta-catenin, initiate a complex signaling cascade that plays an important role in regulating cell proliferation and differentiation.
17. WNT9B (Protein Wnt-9b) up-regulates FZD3 by binding.
  Evidence (PMID 15578921; Homo sapiens): Wnt proteins bind to the frizzled receptors and lrp5/6 co-receptors, and through stabilizing the critical mediator betBeta-catenin, initiate a complex signaling cascade that plays an important role in regulating cell proliferation and differentiation.
18. Wnt (protein family: WNT10B, WNT7A, WNT9A, WNT9B, WNT11, WNT1, WNT2, WNT5A, WNT3, WNT3A, WNT4, WNT7B, WNT2B, WNT8B, WNT10A, WNT8A, WNT5B, WNT16, WNT6) up-regulates FZD3 by binding.
  Evidence (PMID 15578921; Homo sapiens; inferred from 70% family members): Wnt proteins bind to the frizzled receptors and lrp5/6 co-receptors, and through stabilizing the critical mediator betBeta-catenin, initiate a complex signaling cascade that plays an important role in regulating cell proliferation and differentiation.